CDH8 (Homo sapiens): relations recorded in Comparative Toxicogenomics Database
This database curates links between chemicals and genes. Its gene-to-gene pairs are inferred by rule, often only because both genes are linked to the same chemical, so the cited papers may not show a direct effect.

CDH8 controls expression of TH [PMID 34259569].
CDH8 has its expression controlled by NOG [PMID 27188386].
CDH8 has its state changed by AQP7 [PMID 11972053, 32406909]; AQP9 [PMID 11972053, 19341753, 32406909]; AS3MT [PMID 28537708, 32406909]; CTSL [PMID 23968587, 32406909]; GSTO1 [PMID 16930657, 32406909]; PNP [PMID 12928150, 19248796, 32406909]; SLCO1B1 [PMID 16479312, 32406909].
CDH8 is affected by 1-chloro-2,4-dinitrobenzene [PMID 17374397]; 4-(ethoxymethylene)-2-phenyloxazol-5-one [PMID 17374397]; 5-aza-2'-deoxycytidine [PMID 17145863]; Aflatoxin B2 alpha [PMID 30157460]; Arsenic Trioxide [PMID 26705709]; CGP 52608 [PMID 28238834]; N(alpha)-methyl-L-tryptophan [PMID 31054353]; N-methyl-N'-nitro-N-nitrosoguanidine [PMID 12634122]; S-(1,2-dichlorovinyl)-L-cysteine [PMID 35811015]; aflatoxin B1 [PMID 27153756, 30157460]; arsenite(3-) [PMID 23974009, 32406909]; benzo[a]pyrene [PMID 27901495, 30157460]; benzo[e]pyrene [PMID 30157460]; bisphenol A [PMID 20170705, 28505145, 31601247]; cadmium dichloride [PMID 26472689]; clothianidin [PMID 31626844]; copper(II) sulfate [PMID 19549813]; diazinon [PMID 22964155]; dorsomorphin [PMID 27188386]; doxorubicin [PMID 25529476, 29803840]; entinostat [PMID 26272509, 27188386]; fonofos [PMID 22847954]; fulvestrant [PMID 31601247]; lead(0) [PMID 28903495]; methapyrilene [PMID 30157460].
CDH8 is affected by methylmercury chloride [PMID 23179753, 27188386, 28001369]; nickel sulfate [PMID 17374397]; panobinostat [PMID 26272509, 27188386]; paraquat [PMID 35182771]; parathion [PMID 22847954]; phenylmercury acetate [PMID 26272509, 27188386]; sodium arsenite [PMID 34032870]; sunitinib [PMID 31533062]; terbufos [PMID 22847954]; testosterone [PMID 33359661]; thimerosal [PMID 27188386]; trichostatin A [PMID 24935251, 26272509, 26705709, 27188386]; triclosan [PMID 30510588]; valproic acid [PMID 23179753, 24383497, 24935251, 26272509, 27188386, 28001369].
CDH8 is in a complex with G3BP1; RORA.